Organism: Shewanella sediminis HAW-EB3
Source: RegPrecise 3
Regulator type: RNA regulatory element
Size: 1 genes in 1 operons
Method: comparative genomics reconstruction; positions are relative to the first gene's start codon

Regulated operons:
Operon add
  Element: CCTAGCCCCTCGAAT... at -197 (score 65.8)
  add (Ssed_3524): Adenosine deaminase (EC 3.5.4.4)

Regulon: Purine regulon
Biological process: Purine metabolism
Effector: Adenine; Guanine
Regulator family: RF00167
Regulog: Purine - Shewanellaceae
